Relations of Homo sapiens FXYD1 in Comparative Toxicogenomics Database, through Pathway Commons

FXYD1 is affected by 17beta-estradiol [PMID 20106945, 21632981]; aflatoxin B1 [PMID 19770486, 27153756]; amiodarone [PMID 19774075]; amosite asbestos [PMID 29626692]; ampicillin [PMID 21632981]; benzo[a]pyrene [PMID 19770486, 20106945, 21632981]; bisphenol A [PMID 30903817, 31601247, 32145629]; caffeine [PMID 35688186]; copper(II) sulfate [PMID 19549813]; crocidolite asbestos [PMID 29626692]; cyclosporin A [PMID 20106945, 21632981, 25562108]; doxorubicin [PMID 29385562]; ethylparaben [PMID 37690743]; fulvestrant [PMID 31601247]; lead(0) [PMID 28903495]; nickel atom [PMID 25583101]; paracetamol [PMID 21420995, 26690555, 29246445, 33387578]; quercetin [PMID 21632981]; quinolin-8-ol [PMID 21632981]; sunitinib [PMID 31533062]; triclosan [PMID 30510588]; urethane [PMID 28818685]; valproic acid [PMID 19101580, 29154799].